Begain (MGI:MGI:3044626)
GO-CAM causal activity model. Organism: Mus musculus.

Annotated activities:
- Begain has no recorded molecular function [GO_REF:0000015]
- Begain acts causally upstream of or within evoked excitatory postsynaptic potential (occurs in neuron; occurs in substantia gelatinosa) [PMID 27785460]
Other statements:
- Begain (located in presynapse (part of substantia gelatinosa; part of neuron)) [PMID 27785460]